One subsystem of iZ_1308, a genome-scale metabolic model of Escherichia coli O157:H7 str. EDL933: 324 reactions and 239 genes (part 1 of 2).

- 2-Acyl-sn-glycero-3-phosphoethanolamine (n-C14:0) [periplasm] → 2-Acyl-sn-glycero-3-phosphoethanolamine (n-C14:0) [cytosol]. 2-Acyl-sn-glycero-3-phosphoethanolamine (n-C14:0) transporter via facilitated diffusion (periplasm), encoded by ygeD.
- 2-Acyl-sn-glycero-3-phosphoethanolamine (n-C14:1) [periplasm] → 2-Acyl-sn-glycero-3-phosphoethanolamine (n-C14:1) [cytosol]. 2-Acyl-sn-glycero-3-phosphoethanolamine (n-C14:1) transporter via facilitated diffusion (periplasm), encoded by ygeD.
- 2-Acyl-sn-glycero-3-phosphoethanolamine (n-C16:0) [periplasm] → 2-Acyl-sn-glycero-3-phosphoethanolamine (n-C16:0) [cytosol]. 2-Acyl-sn-glycero-3-phosphoethanolamine (n-C16:0) transporter via facilitated diffusion (periplasm), encoded by ygeD.
- 2-Acyl-sn-glycero-3-phosphoethanolamine (n-C16:1) [periplasm] → 2-Acyl-sn-glycero-3-phosphoethanolamine (n-C16:1) [cytosol]. 2-Acyl-sn-glycero-3-phosphoethanolamine (n-C16:1) transporter via facilitated diffusion (periplasm), encoded by ygeD.
- 2-Acyl-sn-glycero-3-phosphoethanolamine (n-C18:0) [periplasm] → 2-Acyl-sn-glycero-3-phosphoethanolamine (n-C18:0) [cytosol]. 2-Acyl-sn-glycero-3-phosphoethanolamine (n-C18:0) transporter via facilitated diffusion (periplasm), encoded by ygeD.
- 1,2-Diacyl-sn-glycerol (didodecanoyl, n-C12:0) [periplasm] → 1,2-Diacyl-sn-glycerol (didodecanoyl, n-C12:0) [cytosol]. 1,2 diacylglycerol transport via flipping (periplasm to cytoplasm, n-C12:0), no gene assigned.
- 1,2-Diacyl-sn-glycerol (ditetradecanoyl, n-C14:0) [periplasm] → 1,2-Diacyl-sn-glycerol (ditetradecanoyl, n-C14:0) [cytosol]. 1,2 diacylglycerol transport via flipping (periplasm to cytoplasm, n-C14:0), no gene assigned.
- 2-Acyl-sn-glycero-3-phosphoethanolamine (n-C18:1) [periplasm] → 2-Acyl-sn-glycero-3-phosphoethanolamine (n-C18:1) [cytosol]. 2-Acyl-sn-glycero-3-phosphoethanolamine (n-C18:1) transporter via facilitated diffusion (periplasm), encoded by ygeD.
- 1,2-Diacyl-sn-glycerol (ditetradec-7-enoyl, n-C14:1) [periplasm] → 1,2-Diacyl-sn-glycerol (ditetradec-7-enoyl, n-C14:1) [cytosol]. 1,2 diacylglycerol transport via flipping (periplasm to cytoplasm, n-C14:1), no gene assigned.
- 1,2-Diacyl-sn-glycerol (dihexadecanoyl, n-C16:0) [periplasm] → 1,2-Diacyl-sn-glycerol (dihexadecanoyl, n-C16:0) [cytosol]. 1,2 diacylglycerol transport via flipping (periplasm to cytoplasm, n-C16:0), no gene assigned.
- 1,2-Diacyl-sn-glycerol (dihexadec-9-enoyl, n-C16:1) [periplasm] → 1,2-Diacyl-sn-glycerol (dihexadec-9-enoyl, n-C16:1) [cytosol]. 1,2 diacylglycerol transport via flipping (periplasm to cytoplasm, n-C16:1), no gene assigned.
- 1,2-Diacyl-sn-glycerol (dioctadecanoyl, n-C18:0) [periplasm] → 1,2-Diacyl-sn-glycerol (dioctadecanoyl, n-C18:0) [cytosol]. 1,2 diacylglycerol transport via flipping (periplasm to cytoplasm, n-C18:0), no gene assigned.
- 1,2-Diacyl-sn-glycerol (dioctadec-11-enoyl, n-C18:1) [periplasm] → 1,2-Diacyl-sn-glycerol (dioctadec-11-enoyl, n-C18:1) [cytosol]. 1,2 diacylglycerol transport via flipping (periplasm to cytoplasm, n-C18:1), no gene assigned.
- 2-Acyl-sn-glycero-3-phosphoglycerol (n-C12:0) [periplasm] → 2-Acyl-sn-glycero-3-phosphoglycerol (n-C12:0) [cytosol]. 2-Acyl-sn-glycero-3-phosphoglycerol (n-C12:0) transporter via facilitated diffusion (periplasm), encoded by ygeD.
- (R)-Propane-1,2-diol [periplasm] ⇌ (R)-Propane-1,2-diol [cytosol]. (R)-Propane-1,2-diol facilitated transport (periplasm), no gene assigned.
- (S)-Propane-1,2-diol [periplasm] ⇌ (S)-Propane-1,2-diol [cytosol]. (S)-Propane-1,2-diol facilitated transport (periplasm), no gene assigned.
- 1,4-alpha-D-glucan [periplasm] + ATP [cytosol] + H2O [cytosol] → 1,4-alpha-D-glucan [cytosol] + ADP [cytosol] + H+ [cytosol] + Phosphate [cytosol]. 1,4-alpha-D-glucan transport via ABC system (periplasm), encoded by malE and malF and malG and malK.
- 2-Acyl-sn-glycero-3-phosphoglycerol (n-C14:0) [periplasm] → 2-Acyl-sn-glycero-3-phosphoglycerol (n-C14:0) [cytosol]. 2-Acyl-sn-glycero-3-phosphoglycerol (n-C14:0) transporter via facilitated diffusion (periplasm), encoded by ygeD.
- 2-Acyl-sn-glycero-3-phosphoglycerol (n-C14:1) [periplasm] → 2-Acyl-sn-glycero-3-phosphoglycerol (n-C14:1) [cytosol]. 2-Acyl-sn-glycero-3-phosphoglycerol (n-C14:1) transporter via facilitated diffusion (periplasm), encoded by ygeD.
- 2-Acyl-sn-glycero-3-phosphoglycerol (n-C16:0) [periplasm] → 2-Acyl-sn-glycero-3-phosphoglycerol (n-C16:0) [cytosol]. 2-Acyl-sn-glycero-3-phosphoglycerol (n-C16:0) transporter via facilitated diffusion (periplasm), encoded by ygeD.
- 2-Acyl-sn-glycero-3-phosphoglycerol (n-C16:1) [periplasm] → 2-Acyl-sn-glycero-3-phosphoglycerol (n-C16:1) [cytosol]. 2-Acyl-sn-glycero-3-phosphoglycerol (n-C16:1) transporter via facilitated diffusion (periplasm), encoded by ygeD.
- 2-Acyl-sn-glycero-3-phosphoglycerol (n-C18:0) [periplasm] → 2-Acyl-sn-glycero-3-phosphoglycerol (n-C18:0) [cytosol]. 2-Acyl-sn-glycero-3-phosphoglycerol (n-C18:0) transporter via facilitated diffusion (periplasm), encoded by ygeD.
- 2-Acyl-sn-glycero-3-phosphoglycerol (n-C18:1) [periplasm] → 2-Acyl-sn-glycero-3-phosphoglycerol (n-C18:1) [cytosol]. 2-Acyl-sn-glycero-3-phosphoglycerol (n-C18:1) transporter via facilitated diffusion (periplasm), encoded by ygeD.
- 2,3-diaminopropionate [periplasm] + H+ [periplasm] → 2,3-diaminopropionate [cytosol] + H+ [cytosol]. 2,3-diaminopropionate transport in via proton symport, no gene assigned.
- 2-dodecanoyl-sn-glycerol 3-phosphate [periplasm] → 2-dodecanoyl-sn-glycerol 3-phosphate [cytosol]. 2-Acyl-sn-glycero-3-phosphatidate (n-C12:0) transporter via facilitated diffusion (periplasm), encoded by ygeD.
- 2-tetradecanoyl-sn-glycerol 3-phosphate [periplasm] → 2-tetradecanoyl-sn-glycerol 3-phosphate [cytosol]. 2-Acyl-sn-glycero-3-phosphatidate (n-C14:0) transporter via facilitated diffusion (periplasm), encoded by ygeD.
- 2-tetradec-7-enoyl-sn-glycerol 3-phosphate [periplasm] → 2-tetradec-7-enoyl-sn-glycerol 3-phosphate [cytosol]. 2-Acyl-sn-glycero-3-phosphatidate (n-C14:1) transporter via facilitated diffusion (periplasm), encoded by ygeD.
- 2-hexadecanoyl-sn-glycerol 3-phosphate [periplasm] → 2-hexadecanoyl-sn-glycerol 3-phosphate [cytosol]. 2-Acyl-sn-glycero-3-phosphatidate (n-C16:0) transporter via facilitated diffusion (periplasm), encoded by ygeD.
- 2-hexadec-9-enoyl-sn-glycerol 3-phosphate [periplasm] → 2-hexadec-9-enoyl-sn-glycerol 3-phosphate [cytosol]. 2-Acyl-sn-glycero-3-phosphatidate (n-C16:1) transporter via facilitated diffusion (periplasm), encoded by ygeD.
- 2-octadecanoyl-sn-glycerol 3-phosphate [periplasm] → 2-octadecanoyl-sn-glycerol 3-phosphate [cytosol]. 2-Acyl-sn-glycero-3-phosphatidate (n-C18:0) transporter via facilitated diffusion (periplasm), encoded by ygeD.
- 2-octadec-11-enoyl-sn-glycerol 3-phosphate [periplasm] → 2-octadec-11-enoyl-sn-glycerol 3-phosphate [cytosol]. 2-Acyl-sn-glycero-3-phosphatidate (n-C18:1) transporter via facilitated diffusion (periplasm), encoded by ygeD.
- 2-Acyl-sn-glycero-3-phosphoethanolamine (n-C12:0) [periplasm] → 2-Acyl-sn-glycero-3-phosphoethanolamine (n-C12:0) [cytosol]. 2-Acyl-sn-glycero-3-phosphoethanolamine (n-C12:0) transporter via facilitated diffusion (periplasm), encoded by ygeD.
- 3-Hydroxypropanoate [cytosol] + H+ [cytosol] → 3-Hydroxypropanoate [periplasm] + H+ [periplasm]. 3-hydroxypropionate transport via proton symport (periplasm), no gene assigned.
- 5-Methylthio-D-ribose [cytosol] + H+ [cytosol] → 5-Methylthio-D-ribose [periplasm] + H+ [periplasm]. 5-Methylthio-D-ribose transport via proton symport (periplasm), no gene assigned.
- N-Acetyl-D-glucosamine [periplasm] + Phosphoenolpyruvate [cytosol] → N-Acetyl-D-glucosamine 6-phosphate [cytosol] + Pyruvate [cytosol]. N-Acetyl-D-glucosamine transport via PEP:Pyr PTS  (periplasm), encoded by (crr and ptsG and ptsH and ptsI) or (nagE and ptsH and ptsI).
- H+ [periplasm] + Pyruvate [periplasm] ⇌ H+ [cytosol] + Pyruvate [cytosol]. Pyruvate reversible transport via proton symport (periplasm), no gene assigned.
- N-Acetyl-D-mannosamine [periplasm] + Phosphoenolpyruvate [cytosol] → N-Acetyl-D-mannosamine 6-phosphate [cytosol] + Pyruvate [cytosol]. N-acetyl-D-mannosamine transport via PTS  (periplasm), encoded by manX and manY and manZ and ptsH and ptsI.
- N-Acetylmuramate [periplasm] + Phosphoenolpyruvate [cytosol] → N-acetylmuramate 6-phosphate [cytosol] + Pyruvate [cytosol]. N-acetylmuramate transport via PEP:Pyr PTS (periplasm), encoded by crr and Z3694 and ptsH and ptsI.
- N-Acetylneuraminate [periplasm] + H+ [periplasm] → N-Acetylneuraminate [cytosol] + H+ [cytosol]. N-acetylneuraminate proton symport (periplasm), encoded by nanT.
- Acetaldehyde [periplasm] ⇌ Acetaldehyde [cytosol]. Acetaldehyde reversible transport (periplasm), spontaneous (no gene).
- Adenosine [periplasm] + H+ [periplasm] → Adenosine [cytosol] + H+ [cytosol]. Adenosine transport in via proton symport (periplasm), encoded by nupG or nupC.
- Adenosylcobalamin [periplasm] + ATP [cytosol] + H2O [cytosol] → Adenosylcobalamin [cytosol] + ADP [cytosol] + H+ [cytosol] + Phosphate [cytosol]. Adenosylcobalamin transport via ABC system (periplasm), encoded by btuC and btuD and yadT.
- O-Acetyl-L-serine [cytosol] → O-Acetyl-L-serine [periplasm]. O-Acetyl-L-serine export via facilitated transport, encoded by yfiK or ydeD.
- Acetate [periplasm] + H+ [periplasm] ⇌ Acetate [cytosol] + H+ [cytosol]. Acetate reversible transport via proton symport (periplasm), no gene assigned.
- Acetate [periplasm] + Sodium [periplasm] → Acetate [cytosol] + Sodium [cytosol]. Na+/Acetate symport (periplasm), encoded by yjcG.
- Adenine [periplasm] + H+ [periplasm] ⇌ Adenine [cytosol] + H+ [cytosol]. Adenine transport via proton symport (reversible) (periplasm), encoded by yicE or yieG.
- Allantoin [periplasm] + H+ [periplasm] ⇌ Allantoin [cytosol] + H+ [cytosol]. Allantoin transport in via proton symport (periplasm), encoded by Z0665.
- 2-Oxoglutarate [periplasm] + H+ [periplasm] ⇌ 2-Oxoglutarate [cytosol] + H+ [cytosol]. 2-oxoglutarate reversible transport via symport (periplasm), encoded by kgtP.
- D-Alanyl-D-alanine [periplasm] + ATP [cytosol] + H2O [cytosol] → ADP [cytosol] + D-Alanyl-D-alanine [cytosol] + H+ [cytosol] + Phosphate [cytosol]. D-alanyl-D-alanine (DalaDala) transport via ABC system (periplasm), encoded by (Z2223 and Z2224 and Z2225 and Z2226 and Z2227) or (dppA and dppB and dppC and dppD and dppF).
- L-Ascorbate [periplasm] + Phosphoenolpyruvate [cytosol] → L-ascorbate-6-phosphate [cytosol] + Pyruvate [cytosol]. L-ascorbate transport via PEP:Pyr PTS (periplasm), encoded by ptsH and ptsI and ptxA and sgaB and sgaT.
- L-Alanine [periplasm] + ATP [cytosol] + H2O [cytosol] → ADP [cytosol] + L-Alanine [cytosol] + H+ [cytosol] + Phosphate [cytosol]. L-alanine transport via ABC system (periplasm), encoded by livF and livG and livH and livJ and livM.
- L-Alanine [periplasm] + H+ [periplasm] ⇌ L-Alanine [cytosol] + H+ [cytosol]. L-alanine transport in via proton symport (periplasm), no gene assigned.
- L-Alanine [periplasm] + H+ [periplasm] → L-Alanine [cytosol] + H+ [cytosol]. L-alanine transport in via proton symport (periplasm), encoded by cycA.
- L-Asparagine [periplasm] + ATP [cytosol] + H2O [cytosol] → ADP [cytosol] + L-Asparagine [cytosol] + H+ [cytosol] + Phosphate [cytosol]. L-asparagine transport via ABC system (periplasm), no gene assigned.
- L-Asparagine [periplasm] + H+ [periplasm] ⇌ L-Asparagine [cytosol] + H+ [cytosol]. L-asparagine reversible transport via proton symport (periplasm), encoded by ansP.
- L-Alanine [periplasm] + Sodium [periplasm] → L-Alanine [cytosol] + Sodium [cytosol]. L-alanine transport in via sodium symport (periplasm), encoded by yaaJ.
- Arsenite [cytosol] + ATP [cytosol] + H2O [cytosol] → ADP [cytosol] + Arsenite [periplasm] + H+ [cytosol] + Phosphate [cytosol]. Arsenite efflux via ATP hydrolysis (periplasm) (EC 3.6.3.16), encoded by arsB.
- ATP [cytosol] + Butanesulfonate [periplasm] + H2O [cytosol] → ADP [cytosol] + Butanesulfonate [cytosol] + H+ [cytosol] + Phosphate [cytosol]. Butanesulfonate transport via ABC system (periplasm), encoded by (ycbO and ycbE and ycbM) or (tauA and tauB and tauC).
- L-Aspartate [periplasm] + ATP [cytosol] + H2O [cytosol] → ADP [cytosol] + L-Aspartate [cytosol] + H+ [cytosol] + Phosphate [cytosol]. L-aspartate transport via ABC system (periplasm) (EC 3.6.3.21), encoded by ybeJ and gltJ and gltK and gltL.
- L-Aspartate [periplasm] + H+ [periplasm] ⇌ L-Aspartate [cytosol] + H+ [cytosol]. L-aspartate transport in via proton symport (periplasm), no gene assigned.
- L-Aspartate [periplasm] + 2 H+ [periplasm] → L-Aspartate [cytosol] + 2 H+ [cytosol]. Aspartate transport via proton symport (2 H) (periplasm), encoded by dctA.
- L-Aspartate [periplasm] + 3 H+ [periplasm] → L-Aspartate [cytosol] + 3 H+ [cytosol]. L-asparate transport via proton symport (3 H) (periplasm), encoded by dcuA or dcuB.
- L-Aspartate [periplasm] + H+ [periplasm] → L-Aspartate [cytosol] + H+ [cytosol]. L-aspartate transport in via proton symport (periplasm), encoded by gltP.
- ATP [cytosol] + Cobinamide [periplasm] + H2O [cytosol] → ADP [cytosol] + Cobinamide [cytosol] + H+ [cytosol] + Phosphate [cytosol]. Cobinamide transport via ABC system (uptake, periplasm) (EC 3.6.3.33), encoded by btuC and btuD and yadT.
- ATP [cytosol] + Cob(I)alamin [periplasm] + H2O [cytosol] → ADP [cytosol] + Cob(I)alamin [cytosol] + H+ [cytosol] + Phosphate [cytosol]. Cob(1)alamin transport via ABC system (periplasm) (EC 3.6.3.33), encoded by btuC and btuD and yadT.
- Beta-Alanine [periplasm] + H+ [periplasm] → Beta-Alanine [cytosol] + H+ [cytosol]. Beta-alanine transport in via proton symport (periplasm), encoded by cycA.
- Biotin [periplasm] + H+ [periplasm] → Biotin [cytosol] + H+ [cytosol]. Biotin transport via proton symport (periplasm), no gene assigned.
- ATP [cytosol] + Cys Gly [periplasm] + H2O [cytosol] → ADP [cytosol] + Cys Gly [cytosol] + H+ [cytosol] + Phosphate [cytosol]. L-Cysteinylglycine (Cys-Gly) transport via ABC system (periplasm), encoded by dppA and dppB and dppC and dppD and dppF.
- ATP [cytosol] + Choline [periplasm] + H2O [cytosol] → ADP [cytosol] + Choline [cytosol] + H+ [cytosol] + Phosphate [cytosol]. Choline transport via ABC system (periplasm), encoded by yehW and yehX and yehY and yehZ.
- Choline [periplasm] + H+ [periplasm] → Choline [cytosol] + H+ [cytosol]. Choline transport via proton symport (periplasm), encoded by betT or yeaV.
- CO2 [periplasm] ⇌ CO2 [cytosol]. CO2 transporter via diffusion (periplasm), spontaneous (no gene).
- N,N'-diacetylchitobiose [periplasm] + Phosphoenolpyruvate [cytosol] → Diacetylchitobiose-6-phosphate [cytosol] + Pyruvate [cytosol]. Chitobiose transport via PEP:Pyr PTS (periplasm), encoded by ptsI.
- ATP [cytosol] + Coprogen [periplasm] + H2O [cytosol] → ADP [cytosol] + Coprogen [cytosol] + H+ [cytosol] + Phosphate [cytosol]. Coprogen transport via ABC system (periplasm), encoded by fhuB and fhuC and fhuD.
- Cyanate [periplasm] + H+ [periplasm] → Cyanate [cytosol] + H+ [cytosol]. Cyanate transport via proton symport (periplasm), encoded by cynX.
- ATP [cytosol] + D-Cysteine [periplasm] + H2O [cytosol] → ADP [cytosol] + D-Cysteine [cytosol] + H+ [cytosol] + Phosphate [cytosol]. D-cysteine uptake via ABC system (periplasm), no gene assigned.
- ATP [cytosol] + L-Carnitine [periplasm] + H2O [cytosol] → ADP [cytosol] + L-Carnitine [cytosol] + H+ [cytosol] + Phosphate [cytosol]. L-carnitine transport via ABC system (periplasm), encoded by proV and proW and proX.
- L-Carnitine [periplasm] + H+ [periplasm] ⇌ L-Carnitine [cytosol] + H+ [cytosol]. L-carnitine outward transport (H+ antiport), encoded by proP.
- L-Carnitine [periplasm] + Gamma-butyrobetaine [cytosol] → L-Carnitine [cytosol] + Gamma-butyrobetaine [periplasm]. Carnitine/butyrobetaine antiporter (periplasm), encoded by caiT.
- Cytosine [periplasm] + H+ [periplasm] → Cytosine [cytosol] + H+ [cytosol]. Cytosine transport in via proton symport (periplasm), encoded by codB.
- ATP [cytosol] + Crotonobetaine [periplasm] + H2O [cytosol] → ADP [cytosol] + Crotonobetaine [cytosol] + H+ [cytosol] + Phosphate [cytosol]. Crotonobetaine transport via ABC system (periplasm), encoded by proV and proW and proX.
- Crotonobetaine [periplasm] + H+ [periplasm] ⇌ Crotonobetaine [cytosol] + H+ [cytosol]. Cronobetaine outward transport (H+ antiport), encoded by proP.
- Cytidine [periplasm] + H+ [periplasm] → Cytidine [cytosol] + H+ [cytosol]. Cytidine transport in via proton symport (periplasm), encoded by nupC or nupG.
- H+ [periplasm] + D-Lactate [periplasm] ⇌ H+ [cytosol] + D-Lactate [cytosol]. D-lactate transport via proton symport (periplasm), encoded by lldP.
- Deoxycytidine [periplasm] + H+ [periplasm] → Deoxycytidine [cytosol] + H+ [cytosol]. Deoxycytidine transport in via proton symport (periplasm), encoded by nupC or nupG.
- Deoxyadenosine [periplasm] + H+ [periplasm] → Deoxyadenosine [cytosol] + H+ [cytosol]. Deoxyadenosine transport in via proton symport (periplasm), encoded by nupG or nupC.
- 2-Dehydro-3-deoxy-D-gluconate [periplasm] + H+ [periplasm] ⇌ 2-Dehydro-3-deoxy-D-gluconate [cytosol] + H+ [cytosol]. 2-dehydro-3-deoxy-D-gluconate transport via proton symport, reversible (periplasm), encoded by kdgT.
- Deoxyguanosine [periplasm] + H+ [periplasm] → Deoxyguanosine [cytosol] + H+ [cytosol]. Deoxyguanosine transport in via proton symport (periplasm), encoded by nupG.
- D-Alanine [periplasm] + H+ [periplasm] → D-Alanine [cytosol] + H+ [cytosol]. D-alanine transport in via proton symport (periplasm), encoded by cycA.
- Meso-2,6-Diaminoheptanedioate [periplasm] + ATP [cytosol] + H2O [cytosol] → Meso-2,6-Diaminoheptanedioate [cytosol] + ADP [cytosol] + H+ [cytosol] + Phosphate [cytosol]. M-diaminopimelic acid ABC transport (periplasm), no gene assigned.
- Dihydroxyacetone [periplasm] ⇌ Dihydroxyacetone [cytosol]. Dihydroxyacetone transport via facilitated diffusion (periplasm), no gene assigned.
- Dimethyl sulfoxide [periplasm] ⇌ Dimethyl sulfoxide [cytosol]. Dimethyl sulfoxide transport via diffusion (periplasm), spontaneous (no gene).
- H+ [periplasm] + D-Serine [periplasm] → H+ [cytosol] + D-Serine [cytosol]. D-serine transport in via proton symport (periplasm), encoded by cycA.
- Deoxyinosine [periplasm] + H+ [periplasm] → Deoxyinosine [cytosol] + H+ [cytosol]. Deoxyinosine transport in via proton symport (periplasm), encoded by nupG.
- Deoxyuridine [periplasm] + H+ [periplasm] → Deoxyuridine [cytosol] + H+ [cytosol]. Deoxyuridine transport in via proton symport (periplasm), encoded by nupG or nupC.
- Ethanolamine [periplasm] + H+ [periplasm] → Ethanolamine [cytosol] + H+ [cytosol]. Ethanolamine transport in via proton symport, no gene assigned.
- ATP [cytosol] + Ethanesulfonate [periplasm] + H2O [cytosol] → ADP [cytosol] + Ethanesulfonate [cytosol] + H+ [cytosol] + Phosphate [cytosol]. Ethanesulfonate transport via ABC system (periplasm), encoded by ycbO and ycbE and ycbM.
- Ethanol [periplasm] ⇌ Ethanol [cytosol]. Ethanol reversible transport via diffusion (periplasm), spontaneous (no gene).
- D-Fructose 6-phosphate [periplasm] + 2 Phosphate [cytosol] → D-Fructose 6-phosphate [cytosol] + 2 Phosphate [periplasm]. Fructose-6-phosphate transport via phosphate antiport (periplasm), encoded by uhpT.
- Aerobactin [periplasm] + ATP [cytosol] + H2O [cytosol] → ADP [cytosol] + Aerobactin [cytosol] + H+ [cytosol] + Phosphate [cytosol]. Aerobactin transport via ABC system (periplasm), encoded by fhuB and fhuC and fhuD.
- Arbutin [periplasm] + Phosphoenolpyruvate [cytosol] → Arbutin 6-phosphate [cytosol] + Pyruvate [cytosol]. Arbutin transport via PEP:Pyr PTS (periplasm), encoded by ascF and ptsH and ptsI.
- Formaldehyde [periplasm] ⇌ Formaldehyde [cytosol]. Formaldehyde transport via diffusion (periplasm), spontaneous (no gene).
- ATP [cytosol] + Sn-Glycero-3-phosphoethanolamine [periplasm] + H2O [cytosol] → ADP [cytosol] + Sn-Glycero-3-phosphoethanolamine [cytosol] + H+ [cytosol] + Phosphate [cytosol]. Sn-glycerol-3-phosphoethanolamine transport via ABC system (periplasm), encoded by ugpA and ugpB and ugpC and ugpE.
- Enterochelin [cytosol] + H+ [periplasm] → Enterochelin [periplasm] + H+ [cytosol]. Enterochelin transport (secretion), encoded by ybdA.
- ATP [cytosol] + Glycerophosphoglycerol [periplasm] + H2O [cytosol] → ADP [cytosol] + Glycerophosphoglycerol [cytosol] + H+ [cytosol] + Phosphate [cytosol]. Sn-glycerol-3-phosphoglycerol transport via ABC system (periplasm), encoded by ugpA and ugpB and ugpC and ugpE.
- Fructoselysine [periplasm] + H+ [periplasm] → Fructoselysine [cytosol] + H+ [cytosol]. Fructoselysine transport via proton symport (periplasm), encoded by yhfM.
- D-Fructuronate [periplasm] + H+ [periplasm] ⇌ D-Fructuronate [cytosol] + H+ [cytosol]. D-fructuronate transport via proton symport, reversible (periplasm), encoded by gntP.
- D-Fructose [periplasm] + Phosphoenolpyruvate [cytosol] → D-Fructose 6-phosphate [cytosol] + Pyruvate [cytosol]. Fructose transport via PEP:Pyr PTS (f6p generating) (periplasm), encoded by manX and manY and manZ and ptsH and ptsI.
- D-Fructose [periplasm] + Phosphoenolpyruvate [cytosol] → D-Fructose 1-phosphate [cytosol] + Pyruvate [cytosol]. D-fructose transport via PEP:Pyr PTS (periplasm), encoded by fruA and fruB and ptsH and ptsI.
- ATP [cytosol] + Sn-Glycero-3-phospho-1-inositol [periplasm] + H2O [cytosol] → ADP [cytosol] + Sn-Glycero-3-phospho-1-inositol [cytosol] + H+ [cytosol] + Phosphate [cytosol]. Sn-glycerol-3-phosphoethanolamine transport via ABC system (periplasm), encoded by ugpA and ugpB and ugpC and ugpE.
- L-Fucose [periplasm] + H+ [periplasm] ⇌ L-Fucose [cytosol] + H+ [cytosol]. L-fucose transport via proton symport (periplasm), encoded by fucP.
- Fumarate [periplasm] + 2 H+ [periplasm] → Fumarate [cytosol] + 2 H+ [cytosol]. Fumarate transport via proton symport (2 H) (periplasm), encoded by dctA.
- Fumarate [periplasm] + 3 H+ [periplasm] → Fumarate [cytosol] + 3 H+ [cytosol]. Fumarate transport via proton symport (3 H) (periplasm), encoded by dcuA or dcuB or dcuC.
- D-Gluconate [periplasm] + H+ [periplasm] ⇌ D-Gluconate [cytosol] + H+ [cytosol]. D-gluconate transport via proton symport, reversible (periplasm), encoded by gntP or gntU or gntT.
- ATP [cytosol] + Glycerophosphoserine [periplasm] + H2O [cytosol] → ADP [cytosol] + Glycerophosphoserine [cytosol] + H+ [cytosol] + Phosphate [cytosol]. Sn-glycerol-3-phosphoserine transport via ABC system (periplasm), encoded by ugpA and ugpB and ugpC and ugpE.
- D-Glucarate [periplasm] + H+ [periplasm] ⇌ D-Glucarate [cytosol] + H+ [cytosol]. D-glucarate transport via proton symport, reversible (periplasm), encoded by yhaU or Z4105.
- D-Glucuronate [periplasm] + H+ [periplasm] ⇌ D-Glucuronate [cytosol] + H+ [cytosol]. D-glucuronate transport via proton symport, reversible (periplasm), encoded by kdgT or exuT.
- ATP [cytosol] + D-Glucose [periplasm] + H2O [cytosol] → ADP [cytosol] + D-Glucose [cytosol] + H+ [cytosol] + Phosphate [cytosol]. D-glucose transport via ABC system (periplasm) (EC 3.6.3.17), encoded by mglA and mglB and mglC.
- D-Glucose [periplasm] + Phosphoenolpyruvate [cytosol] → D-Glucose 6-phosphate [cytosol] + Pyruvate [cytosol]. D-glucose transport via PEP:Pyr PTS (periplasm), encoded by (crr and malX and ptsH and ptsI) or (crr and ptsG and ptsH and ptsI) or (manX and manY and manZ and ptsH and ptsI).
- D-Glucose [periplasm] + H+ [periplasm] → D-Glucose [cytosol] + H+ [cytosol]. D-glucose transport in via proton symport (periplasm), encoded by galP.
- ATP [cytosol] + Sn-Glycero-3-phosphocholine [periplasm] + H2O [cytosol] → ADP [cytosol] + Sn-Glycero-3-phosphocholine [cytosol] + H+ [cytosol] + Phosphate [cytosol]. Sn-glycerol-3-phosphocholine transport via ABC system (periplasm), encoded by ugpA and ugpB and ugpC and ugpE.
- ATP [cytosol] + L-Glutamine [periplasm] + H2O [cytosol] → ADP [cytosol] + L-Glutamine [cytosol] + H+ [cytosol] + Phosphate [cytosol]. L-glutamine transport via ABC system (periplasm) (EC 3.6.3.21), encoded by glnH and glnP and glnQ.
- Glycolate [periplasm] + H+ [periplasm] ⇌ Glycolate [cytosol] + H+ [cytosol]. Glycolate transport via proton symport, reversible (periplasm), encoded by lldP.
- Glycolate [periplasm] + Sodium [periplasm] → Glycolate [cytosol] + Sodium [cytosol]. Glycolate transport via sodium symport (periplasm), encoded by yjcG.
- Glycerol [cytosol] ⇌ Glycerol [periplasm]. Glycerol transport via channel (periplasm), encoded by glpF (can also be spontaneous).
- D-Glucose 6-phosphate [periplasm] + 2 Phosphate [cytosol] → D-Glucose 6-phosphate [cytosol] + 2 Phosphate [periplasm]. Glucose-6-phosphate transport via phosphate antiport (periplasm), encoded by uhpT.
- ATP [cytosol] + L-Glutamate [periplasm] + H2O [cytosol] → ADP [cytosol] + L-Glutamate [cytosol] + H+ [cytosol] + Phosphate [cytosol]. L-glutamate transport via ABC system (periplasm) (EC 3.6.3.21), encoded by ybeJ and gltJ and gltK and gltL.
- 4-Aminobutanoate [cytosol] + L-Glutamate [periplasm] ⇌ 4-Aminobutanoate [periplasm] + L-Glutamate [cytosol]. 4-aminobutyrate/glutamate antiport (periplasm), encoded by xasA.
- 4-Aminobutanoate [periplasm] + H+ [periplasm] → 4-Aminobutanoate [cytosol] + H+ [cytosol]. 4-aminobutyrate transport in via proton symport (periplasm), encoded by gabP.
- L-Glutamate [periplasm] + H+ [periplasm] ⇌ L-Glutamate [cytosol] + H+ [cytosol]. L-glutamate transport via proton symport, reversible (periplasm), encoded by gltP.
- Glycine [periplasm] + H+ [periplasm] → Glycine [cytosol] + H+ [cytosol]. Glycine transport in via proton symport (periplasm), encoded by cycA or yeaV.
- Glycine [periplasm] + H+ [periplasm] ⇌ Glycine [cytosol] + H+ [cytosol]. Glycine transport in via proton symport (periplasm), no gene assigned.
- Glycine [periplasm] + Sodium [periplasm] → Glycine [cytosol] + Sodium [cytosol]. Glycine transport in via sodium symport (periplasm), encoded by yaaJ.
- L-Glutamate [periplasm] + Sodium [periplasm] → L-Glutamate [cytosol] + Sodium [cytosol]. Na+/glutamate symport (periplasm), encoded by gltS.
- D-Glyceraldehyde [periplasm] ⇌ D-Glyceraldehyde [cytosol]. Glyceraldehyde facilitated diffusion (periplasm), encoded by glpF.
- ATP [cytosol] + Glycine betaine [periplasm] + H2O [cytosol] → ADP [cytosol] + Glycine betaine [cytosol] + H+ [cytosol] + Phosphate [cytosol]. Glycine betaine transport via ABC system (periplasm), encoded by yehW and yehX and yehY and yehZ.
- Glycine betaine [periplasm] + H+ [periplasm] → Glycine betaine [cytosol] + H+ [cytosol]. Glycine betaine transport via proton symport (periplasm), encoded by yeaV or proP.
- ATP [cytosol] + Glycerol 2-phosphate [periplasm] + H2O [cytosol] → ADP [cytosol] + Glycerol 2-phosphate [cytosol] + H+ [cytosol] + Phosphate [cytosol]. Sn-Glycerol 2-phosphate transport via ABC system (periplasm), encoded by ugpA and ugpB and ugpC and ugpE.
- ATP [cytosol] + Glycerol 3-phosphate [periplasm] + H2O [cytosol] → ADP [cytosol] + Glycerol 3-phosphate [cytosol] + H+ [cytosol] + Phosphate [cytosol]. Sn-Glycerol 3-phosphate transport via ABC system (periplasm) (EC 3.6.3.20), encoded by ugpA and ugpB and ugpC and ugpE.
- Glycerol 3-phosphate [periplasm] + Phosphate [cytosol] → Glycerol 3-phosphate [cytosol] + Phosphate [periplasm]. Glycerol-3-phosphate : phosphate antiporter (periplasm), encoded by glpT.
- (R)-Glycerate [periplasm] + H+ [periplasm] ⇌ (R)-Glycerate [cytosol] + H+ [cytosol]. D-glycerate transport via proton symport, reversible (periplasm), encoded by Z4105 or yhaU.
- Guanosine [periplasm] + H+ [periplasm] → Guanosine [cytosol] + H+ [cytosol]. Guanosine transport in via proton symport (periplasm), encoded by nupG.
- H2O [periplasm] ⇌ H2O [cytosol]. H2O transport via diffusion (periplasm), encoded by aqpZ (can also be spontaneous).
- L-Galactonate [periplasm] + H+ [periplasm] → L-Galactonate [cytosol] + H+ [cytosol]. L-galactonate transport via proton symport (periplasm), encoded by yjiZ.
- Hydrogen sulfide [cytosol] → Hydrogen sulfide [periplasm]. H2s transport (periplasm), spontaneous (no gene).
- Hydrogen [periplasm] ⇌ Hydrogen [cytosol]. Hydrogen transport diffusion (periplasm), spontaneous (no gene).
- D-Galactonate [periplasm] + H+ [periplasm] → D-Galactonate [cytosol] + H+ [cytosol]. D-galactonate transport via proton symport (periplasm), encoded by dgoT.
- 3-hydroxycinnamic acid [periplasm] + H+ [periplasm] ⇌ 3-hydroxycinnamic acid [cytosol] + H+ [cytosol]. 3-hydroxycinnamic acid transport via proton symport, reversible (periplasm), encoded by mhpT.
- D-Galactarate [periplasm] + H+ [periplasm] ⇌ D-Galactarate [cytosol] + H+ [cytosol]. D-galactarte transport via proton symport, reversible (periplasm), encoded by Z4105 or yhaU.
- Guanine [periplasm] + H+ [periplasm] → Guanine [cytosol] + H+ [cytosol]. Guanine transport in via proton symport (periplasm), encoded by yicE.
- Guanine [periplasm] ⇌ Guanine [cytosol]. Guanine transport via diffusion (periplasm), no gene assigned.
- Hypoxanthine [periplasm] ⇌ Hypoxanthine [cytosol]. Hypoxanthine transport (periplasm), no gene assigned.
- ATP [cytosol] + H2O [cytosol] + L-Histidine [periplasm] → ADP [cytosol] + H+ [cytosol] + L-Histidine [cytosol] + Phosphate [cytosol]. L-histidine transport via ABC system (periplasm) (EC 3.6.3.21), encoded by hisJ and hisM and hisP and hisQ.
- H+ [periplasm] + L-Histidine [periplasm] ⇌ H+ [cytosol] + L-Histidine [cytosol]. L-histidine reversible transport via proton symport (periplasm), encoded by aroP.
- Galactitol [periplasm] + Phosphoenolpyruvate [cytosol] → Galactitol 1-phosphate [cytosol] + Pyruvate [cytosol]. Galactitol transport via PEP:Pyr PTS (periplasm), encoded by gatA and gatB and gatC and ptsH and ptsI.
- H+ [periplasm] + L-Homoserine [cytosol] → H+ [cytosol] + L-Homoserine [periplasm]. L-homoserineserine efflux via proton symport, encoded by ybiF or yigK.
- 3-(3-hydroxy-phenyl)propionate [periplasm] + H+ [periplasm] ⇌ 3-(3-hydroxy-phenyl)propionate [cytosol] + H+ [cytosol]. 3-(3-hydroxyphenyl)propionate transport via proton symport, reversible (periplasm), encoded by mhpT.
- D-Galacturonate [periplasm] + H+ [periplasm] ⇌ D-Galacturonate [cytosol] + H+ [cytosol]. D-galacturonate transport via proton symport, reversible (periplasm), encoded by exuT.
- ATP [cytosol] + H2O [cytosol] + L-Isoleucine [periplasm] → ADP [cytosol] + H+ [cytosol] + L-Isoleucine [cytosol] + Phosphate [cytosol]. L-isoleucine transport via ABC system (periplasm), encoded by livF and livG and livH and livJ and livM.
- H+ [periplasm] + L-Isoleucine [periplasm] ⇌ H+ [cytosol] + L-Isoleucine [cytosol]. L-isoleucine reversible transport via proton symport (periplasm), encoded by brnQ.
- Myo-Inositol [periplasm] + Sodium [periplasm] → Myo-Inositol [cytosol] + Sodium [cytosol]. Na+/myo-inositol symporter (periplasm), encoded by yidK.
- ATP [cytosol] + D-Galactose [periplasm] + H2O [cytosol] → ADP [cytosol] + D-Galactose [cytosol] + H+ [cytosol] + Phosphate [cytosol]. D-galactose transport via ABC system (periplasm) (EC 3.6.3.17), encoded by (mglA and mglB and mglC) or (yjfF and ytfQ and Z5839 and ytfT).
- H+ [periplasm] + Inosine [periplasm] → H+ [cytosol] + Inosine [cytosol]. Inosine transport in via proton symport (periplasm), encoded by nupG.
- D-Galactose [periplasm] + H+ [periplasm] → D-Galactose [cytosol] + H+ [cytosol]. D-galactose transport in via proton symport (periplasm), encoded by galP.
- H+ [periplasm] + L-Lactate [periplasm] ⇌ H+ [cytosol] + L-Lactate [cytosol]. L-lactate reversible transport via proton symport (periplasm), encoded by lldP.
- ATP [cytosol] + H2O [cytosol] + Isethionic acid [periplasm] → ADP [cytosol] + H+ [cytosol] + Isethionic acid [cytosol] + Phosphate [cytosol]. Isethionate transport via ABC system (periplasm), encoded by (tauA and tauB and tauC) or (ycbO and ycbE and ycbM).
- ATP [cytosol] + H2O [cytosol] + KDO(2)-lipid IV(A) [cytosol] → ADP [cytosol] + H+ [cytosol] + KDO(2)-lipid IV(A) [periplasm] + Phosphate [cytosol]. KDO(2)-lipid IV A transport via ABC system (periplasm), encoded by msbA.
- D-Glucosamine 6-phosphate [periplasm] + 2 Phosphate [cytosol] → D-Glucosamine 6-phosphate [cytosol] + 2 Phosphate [periplasm]. D-Glucosamine 6-phosphate transport via phosphate antiport (periplasm), encoded by uhpT.

Subsystem: Transport, Inner Membrane